CRF7 regulon
Arabidopsis thaliana, AGRIS AtRegNet

Regulator gene: AT1G22985, Integrase-type DNA-binding superfamily protein

Targets (1):
- IRX9 (AT2G37090), Nucleotide-diphospho-sugar transferases superfamily protein: direct, Taylor-Teeples et al. 2014, PMID 25533953
